UDP-N-acetyl-alpha-D-glucosamine biosynthesis in Corynebacterium aurimucosum (strain ATCC 700975 / DSM 44827 / CIP 107346 / CN-1) (Corynebacterium nigricans)

Class: Nucleotide-sugar biosynthesis

Sub-pathway: N-acetyl-alpha-D-glucosamine 1-phosphate from alpha-D-glucosamine 6-phosphate (route II)
Step 2 of 2: Bifunctional protein GlmU, gene glmU (cauri_0894), UniProt C3PF87, EC 2.7.7.23, 2.3.1.157
  alpha-D-glucosamine 1-phosphate + acetyl-CoA = N-acetyl-alpha-D-glucosamine 1-phosphate + CoA + H(+) [RHEA:13725]
  N-acetyl-alpha-D-glucosamine 1-phosphate + UTP + H(+) = UDP-N-acetyl-alpha-D-glucosamine + diphosphate [RHEA:13509]
  Cofactors: Mg(2+)
  Location: Cytoplasm
  Function: Catalyzes the last two sequential reactions in the de novo biosynthetic pathway for UDP-N-acetylglucosamine (UDP-GlcNAc). The C-terminal domain catalyzes the transfer of acetyl group from acetyl coenzyme A to glucosamine-1-phosphate (GlcN-1-P) to produce N-acetylglucosamine-1-phosphate (GlcNAc-1-P), which is converted into UDP-GlcNAc by the transfer of uridine 5-monophosphate (from uridine 5-triphosphate), a reaction catalyzed by the N-terminal domain.
  Evidence for the pathway: by sequence model

Sub-pathway: UDP-N-acetyl-alpha-D-glucosamine from N-acetyl-alpha-D-glucosamine 1-phosphate
Step 1 of 1: Bifunctional protein GlmU, gene glmU (cauri_0894), UniProt C3PF87, EC 2.7.7.23, 2.3.1.157
  alpha-D-glucosamine 1-phosphate + acetyl-CoA = N-acetyl-alpha-D-glucosamine 1-phosphate + CoA + H(+) [RHEA:13725]
  N-acetyl-alpha-D-glucosamine 1-phosphate + UTP + H(+) = UDP-N-acetyl-alpha-D-glucosamine + diphosphate [RHEA:13509]
  Cofactors: Mg(2+)
  Location: Cytoplasm
  Evidence for the pathway: by sequence model
